IGKV5-2: pathway-derived functional interactions
Reactome functional interaction network. Organism: Homo sapiens.

- IGKV5-2 acts on [catalysis, same complex, shared input] VAV2, VAV3.
- IGKV5-2 acts on [catalysis] C2, C4A, C4B, GAB2, GRAP2, ITK, LAT, LAT2, LCP2, PRKCQ, RAC1, SHC1, TEC.
- IGKV5-2 acts on and is acted on by [activation, catalysis, same complex, shared input] C1QA, C1QB, C1QC.
- IGKV5-2 acts on and is acted on by [catalysis, same complex, shared input] BLNK, BTK, CD247, CD3G, CD79A, CD79B, FCGR1A, FCGR2A, FCGR3A, GRB2, IGHD, IGHG1, IGHG2, IGHG3, IGHG4, IGHM, IGHV, IGHV1-2, IGHV1-46, IGHV1-69, IGHV2-5, IGHV2-70, IGHV3-11, IGHV3-13, IGHV3-23, IGHV3-30, IGHV3-33, IGHV3-48, IGHV3-53, IGHV3-7, IGHV3-9, IGHV4-34, IGHV4-39, IGHV4-59, IGHV7-81, IGKC, NCK1, PLCG1, PLCG2, SH3KBP1, SOS1, VAV1.
- IGKV5-2 acts on and is acted on by [catalysis, shared input] IGKV1-12, IGKV1-16, IGKV1-17, IGKV1-33, IGKV1-39, IGKV1-5, IGKV1D-12, IGKV1D-16, IGKV2-29, IGKV2-30, IGKV2D-28, IGKV2D-30, IGKV2D-40, IGKV3-11, IGKV3-15, IGKV3-20, IGKV3D-20, IGKV4-1, IGLC1, IGLC2, IGLC3, IGLC6, IGLC7, IGLV, IGLV1-40, IGLV1-44, IGLV1-47, IGLV1-51, IGLV2-11, IGLV2-14, IGLV2-23, IGLV2-8, IGLV3-1, IGLV3-19, IGLV3-21, IGLV3-25, IGLV3-27, IGLV6-57, IGLV7-43, V1-11, V1-13, V1-16, V1-20, V1-3, V1-5, V1-7, V1-9, V2-11, V2-15, V2-17, V2-19, V2-8, V3-2, V3-3, V3-4, V4-1, V4-2, V4-6, V5-1, V5-4, V5-6.
- IGKV5-2 inhibits (-) and is acted on by [catalysis, inhibition, same complex] LYN.
- IGKV5-2 inhibits (-) and is acted on by [catalysis, inhibition] BLK, FYN.
- IGKV5-2 is acted on by [activation] CRP.
- IGKV5-2 is acted on by [catalysis, inhibition, same complex, shared input] SYK.
- IGKV5-2 is acted on by [catalysis] FGR, HCK, SRC, YES1.
- IGKV5-2 is functionally linked, without direction, to [same complex, same reaction, shared input] CD22, PTPN6.
- IGKV5-2 is functionally linked, without direction, to [same complex, shared input] CRK, DOCK1, ELMO1, ELMO2, FCAMR, FCER1A, FCER1G, FCGR2B, MS4A2, PIK3CA, PIK3CB, PIK3R1, PIK3R2, SERPING1.
- IGKV5-2 is functionally linked, without direction, to [same complex] AMBP, C1R, C1S, IGHA1, IGHA2, IGHE, JCHAIN.
- IGKV5-2 is functionally linked, without direction, to [shared input] ACTR2, ACTR3, ARPC1A, ARPC1B, ARPC2, ARPC3, ARPC4, ARPC5, MYH2, MYO1C.